Sphingolipid metabolism
Podocyte Pathology and Nephropathy – Sphingolipids in Glomerular Diseases. Sandra Merscher, et al. Front Endocrinol (Lausanne). 2014;5:127. PMC4115628, F2

Sphingolipid metabolism. Ceramide is the centerpiece of the sphingolipid metabolic pathway and can be synthesized de novo from l-serine and palmitoyl-CoA (green), through hydrolysis of sphingomyelin (yellow), or through hydrolysis of glycosphingolipids and sulfatites (purple). Ceramide can also be synthesized from sphingomyelin through the action of sphingomyelinases, or from ceramide-1-phosphate through the action of ceramide-1-phosphate phosphatase. Finally, ceramide can be further catabolized (blue) to sphingosine and sphingosine-1-phosphate, which are biologically active metabolites and finally to ethanolamine-1-phosphate and C16 fatty aldehydes. SPT, serine palmitoyl transferase; 3-KSR, 3-ketosphinganine reductase; CS, ceramide synthetase; DES, dihydroceramide desaturase; SMase, sphingomyelinase; SMS, sphingomyelin synthetase; PC, phosphatidylcholine; DAG, diacylglycerol; C1PPase, ceramide-1-phosphate phosphatase; CK, ceramide kinase; CDase, ceramidase; CS, ceramide synthase; SK, spingosine kinase; S1PP, spingosine-1-phosphate phosphatase; GCS, glycosylceramide synthase; GCase, glycosylceramidase; GalCS, galactosylceramide synthase; Gal-CDase, galactosylceramidase.

Candidate Homo sapiens genes, from OCR of the figure and alias matching: CS, PC, SMS, DES
